Kinetic measurements of one enzymatic reaction
Arabidopsis thaliana: anthocyanidin reductase (EC 1.3.1.77), BAN (Q9SEV0). Source: Anthocyanidin reductases from Medicago truncatula and Arabidopsis thaliana (PMID 14725861).
  forward direction; inhibited by Unknown; rate law Noncompetitive with substrate inhibition; recombinant; pH 7, 55 °C; concentration(NADPH) 0.002 M, Km(Cyanidin) 7.39e-05 ± 5.9e-06 M, kcat 1.045 s^-1, kcat/Km(Cyanidin) 1.4e+04 M^-1 s^-1, concentration(Cyanidin) 0 to 0.0003 M, Vmax 1.667e-07 ± 3e-08 mol s^-1 g^-1, concentration(unknown compound) 0.5 mg/ml
  forward direction; rate law Hill Cooperativity; recombinant; pH 6, 55 °C; Vmax 6.667e-09 ± 1.667e-10 mol s^-1 g^-1, S_half(NADPH) 0.0001255 ± 7e-07 M, concentration(unknown compound) 0.5 mg/ml, concentration(NADPH) 0 to 0.012 M, concentration(Cyanidin) 0.0001 M, Hill coefficient(NADPH) 3.3 ± 0.3
Medicago truncatula: anthocyanidin reductase (EC 1.3.1.77), MTR_4g092080 (Q84XT1). Source: Anthocyanidin reductases from Medicago truncatula and Arabidopsis thaliana (PMID 14725861).
  forward direction; rate law Michaelis-Menten; recombinant; pH 7, 45 °C; Vmax 2e-07 ± 1.167e-08 mol s^-1 g^-1, concentration(NADPH) 0.002 M, concentration(unknown compound) 0.5 mg/ml, kcat/Km(Cyanidin) 1.4e+04 M^-1 s^-1, concentration(Cyanidin) 0 to 0.0003 M, Km(Cyanidin) 1.29e-05 ± 4e-07 M, kcat 0.18 s^-1
  forward direction; rate law Michaelis-Menten; recombinant; pH 6, 45 °C; concentration(Cyanidin) 0.0001 M, Km(NADPH) 0.00045 ± 0.00012 M, Vmax 6.667e-09 ± 1.667e-10 mol s^-1 g^-1, concentration(unknown compound) 0.5 mg/ml, concentration(NADPH) 0 to 0.012 M
Vitis vinifera: anthocyanidin reductase (EC 1.3.1.77), ANR (Q5FB34). Source: Binding-equilibrium and kinetic studies of anthocyanidin reductase from Vitis vinifera (PMID 19772852).
  forward direction; tissue berry; rate law Rapid equilibrium ordered; recombinant; 30 °C; Vmax 7.08e-06 ± 2.4e-06 M s, concentration(unknown compound) 1e-06 M, unknown 2.45e-10 ± 4.8e-11 M^2, Km(Cyanidin) 2.82e-06 ± 6.6e-07 M, Km(NADPH) 2.28e-06 ± 3.4e-06 M, concentration(NADPH) 5e-05 to 0.0002 M, concentration(Cyanidin) 5e-06 to 3e-05 M
  forward direction; tissue berry; rate law Rapid equilibrium ordered; recombinant; 30 °C; Ki(NADPH) 0.000111 ± 2.3e-05 M, Vmax 7.2e-06 ± 1.2e-07 M s, concentration(NADPH) 5e-05 to 0.0002 M, concentration(unknown compound) 1e-06 M, unknown 2.72e-10 ± 2.6e-11 M^2, Km(Cyanidin) 2.5e-06 ± 3.7e-07 M, concentration(Cyanidin) 5e-06 to 3e-05 M, Km(NADPH) 0 M

Reaction: Cyanidin + NADP+ <-> H+ + NADPH + (-)-Epicatechin (SABIO-RK)